multicomponent Na+:H+ antiporter subunit A
KEGG ortholog K05565
Symbol: mnhA, mrpA

Genes in model organisms
- Bacillus subtilis subsp. subtilis 168: mrpA
